One lipid class (a kind of Ceramide), from SwissLipids.
SMILES: CCCCCCCCCCC\C=C\[C@@H](O)[C@H](CO)NC([*])=O

Together, these records describe Ceramide (d16:1(4E)).